Category: Lipid Metabolism, Inborn Errors
Organism: Homo sapiens
Source: DisGeNet, disease

Members (6):
- ABCG5, CYP7B1, DECR1, LIPC, PRKAG3, SERAC1